Pathway figure: Molecular consequences of the PrPC/AB interaction in AD
Paper: Cellular Prion Protein as a Receptor of Toxic Amyloid-β42 Oligomers Is Important for Alzheimer’s Disease. Yuan Zhang, et al. Front Cell Neurosci. 2019;13:339. PMC6682659, FIGURE 3
Candidate Homo sapiens genes, from OCR of the figure and alias matching: ABO, LRP1, FYN

Caption: The molecular consequences of the PrPC/Aβ interaction in AD. The signaling pathway involved in the PrPC/Aβ interaction in AD. The PrPC/Aβ complex can interact with mGluR5, LRP1, and LRP/LR. The PrPC/Aβ complex induces Fyn activation, leading to the further phosphorylation of the NR2B subunit of the NMDA receptor and to the destabilization of dendritic spines. Additionally, Fyn activation of Pyk2 leads to the further phosphorylation of tau. LRP1 functions as a transmembrane coreceptor that is involved in PrPC/AβO-mediated Fyn activation. LRP/LR is a transmembrane receptor involved in the apoptotic signaling pathway through interactions with PrPC-Aβ.
